MNXR201278: N-acylhexosamine oxidase

Reaction: N-acetyl-D-galactosamine (MNXM1105933) + O2 (MNXM735438) = N-acetyl-D-galactosamino-1,5-lactone (MNXM1375173) + H2O2 (MNXM732620)
Mass and charge balanced.
Compounds:
- N-acetyl-D-galactosamine (MNXM1105933; chebi:28037), C8H15NO6, charge 0, SMILES CC(=O)N[C@H]1C(O)O[C@H](CO)[C@H](O)[C@@H]1O
- O2 (MNXM735438; chebi:15379), O2, charge 0, SMILES O=O
- N-acetyl-D-galactosamino-1,5-lactone (MNXM1375173; chebi:184299), C8H13NO6, charge 0, SMILES CC(=O)N[C@H]1C(=O)O[C@H](CO)[C@H](O)[C@@H]1O
- H2O2 (MNXM732620; chebi:16240), H2O2, charge 0, SMILES [H]OO[H]
EC numbers: 1.1.3.29 (N-acylhexosamine oxidase)

The same reaction in each source database:
- KEGG R12976: N-Acetyl-D-galactosamine + Oxygen <=> N-Acetyl-D-galactosamino-1,5-lactone + Hydrogen peroxide
- MetaCyc RXN-22727: N-acetyl-D-galactosamine + dioxygen => N-acetyl-D-galactosamino-1,5-lactone + hydrogen peroxide
- Rhea 69516: N-acetyl-D-galactosamine + O2 = N-acetyl-D-galactosamino-1,5-lactone + H2O2
